Pathway: L-methionine biosynthesis via de novo pathway
Organism: Saccharomyces pastorianus (Lager yeast) (Saccharomyces cerevisiae x Saccharomyces eubayanus)

Class: Amino-acid biosynthesis

Sub-pathway: O-acetyl-L-homoserine from L-homoserine
Step 1 of 1: Homoserine O-acetyltransferase, gene MET2, UniProt Q06736, EC 2.3.1.31
  L-homoserine + acetyl-CoA => O-acetyl-L-homoserine + CoA [RHEA:13701]
  Function: Commits homoserine to the methionine biosynthesis pathway by catalyzing its O-acetylation.
  Evidence for the pathway: by similarity
